3-oxo-23,24-bisnorchol-4-en-17-ol-22-oyl-CoA (cpd24026) in ModelSEED biochemistry

formula C43H62N7O19P3S, charge -4, mass 1109.0; SMILES C[C@H](C(=O)SCCNC(=O)CCNC(=O)[C@H](O)C(C)(C)COP(=O)([O-])OP(=O)([O-])OC[C@H]1O[C@@H](n2cnc3c(N)ncnc32)[C@H](O)[C@@H]1OP(=O)([O-])[O-])[C@@]1(O)CC[C@H]2[C@@H]3CCC4=CC(=O)CC[C@]4(C)[C@H]3CC[C@@]21C; InChIKey UDFHRLPTSACVPG-MAONIQODSA-J

Synonyms: 17-hydroxy-3-oxo-4-pregnane-20-carboxyl-CoA

MetaCyc CPD-13752

Consumed in:
- 3-oxo-23,24-bisnorchol-4-en-17-ol-22-oyl-CoA => H2O + 3-oxo-23,24-bisnorchol-4,17(20)-dien-22-oyl-CoA (rxn23147, EC 4.2.1.-)
- 3-oxo-23,24-bisnorchol-4-en-17-ol-22-oyl-CoA <=> Propionyl-CoA + Androstenedione (rxn23148, EC 2.3.1.-)